AWAT1, acyl-CoA wax alcohol acyltransferase 1 (Homo sapiens)

Lipid-related gene in the LIPID MAPS Proteome Database (LMP006713). Gene ID 158833. UniProt Q58HT5.

Synonyms: DGA2; DGAT2L3
Alternate names: acyl-CoA wax alcohol acyltransferase 1; diacylglycerol acyltransferase 2; diacyl-glycerol acyltransferase 2; diacylglycerol O-acyltransferase 2-like 3; long-chain-alcohol O-fatty-acyltransferase 1; diacylglycerol O-acyltransferase 2-like protein 3
Map Location: Xq13.1
EC Number: 2.3.1.75
Summary: The protein encoded by this gene belongs to the diacylglycerol acyltransferase family. It esterifies long chain (wax) alcohols with acyl-CoA-derived fatty acids to produce wax esters. Wax esters are enriched in sebum, suggesting that this enzyme plays a central role in lipid metabolism in skin. Consistent with this observation, this protein is predominantly expressed in the sebaceous gland of the skin. [provided by RefSeq, Sep 2009]
Biophysicochemical Properties: Kinetic parameters: Vmax=31.7 pmol/min/mg enzyme with [14C]oleoyl-CoA as substrate ; Vmax=113 pmol/min/mg enzyme with [14C]cetyl-CoA as substrate ;
Catalytic Activity: Acyl-CoA + a long-chain alcohol = CoA + a long-chain ester.
Function: Acyltransferase that predominantly esterify long chain (wax) alcohols with acyl-CoA-derived fatty acids to produce wax esters. Wax esters are enriched in sebum, suggesting that it plays a central role in lipid metabolism in skin. Has a preference for arachidyl alcohol as well as decyl alcohol, demonstrating its relatively poor activity using saturated long chain alcohols (C16, C18, and C20).
Similarity: Belongs to the diacylglycerol acyltransferase family.
Subcellular Location: Endoplasmic reticulum membrane {ECO
Tissue Specificity: Predominantly expressed in skin, where it is limited to the sebaceous gland. Expressed in more mature, centrally located cells just before their rupture and sebum release. Also expressed in all tissues except spleen. Expressed at higher level in thymus, prostate and testis.
GO function: long-chain-alcohol O-fatty-acyltransferase activity (IEA)
GO process: lipid metabolic process (IEA)
GO component: endoplasmic reticulum (IEA); integral component of membrane (IEA)
Domains: Diacylglycerol acyltransferase